Published model iMO1056: Photosynthesis
Organism: Pseudomonas aeruginosa PAO1
1 reaction and 1 gene.
The model file names no subsystems; reactions are grouped by the subsystem or pathway that their identifiers have in BiGG, VMH, KEGG or MetaCyc, so a group may be only a fragment of its pathway.

1. ferredoxin-NADP reductase, EC 1.18.1.2
   ferrodoxin (reduced form 4:2) + H+ + NADP+ <=> ferrodoxin (oxidized form 4:2) + NADPH  (cytosol)
   Genes: fpr [PA3397]